Curated chemical-gene interactions, Comparative Toxicogenomics Database
Organism: Cavia porcellus

Interactions in context:
- the compound analog binds to and results in decreased activity of HRH2 protein (PMID 12729649)

Compound: Guanidines (MeSH D006146)
